N-(2-chloro-4-pyridyl)-N'-phenylurea
Mus musculus, Comparative Toxicogenomics Database, MeSH C116093

Effects on cell and tissue processes:
- N-(2-chloro-4-pyridyl)-N'-phenylurea inhibits the reaction [[Dexamethasone co-treated with 1-Methyl-3-isobutylxanthine co-treated with INS protein] results in increased fat cell differentiation], in Skull, Bone Marrow, Stromal Cells, Cell Line (PMID 32473317)
